Thiocyanate degradation in Thiobacillus thioparus

Class: Organosulfur degradation

Member: Thiocyanate hydrolase subunit alpha, gene scnA, UniProt O66187, EC 3.5.5.8
  thiocyanate + H2O + 2 H(+) = carbonyl sulfide + NH4(+) [RHEA:21464]
  Function: Involved in the degradation of thiocyanate.
Member: Thiocyanate hydrolase subunit beta, gene scnB, UniProt O66186, EC 3.5.5.8
  thiocyanate + H2O + 2 H(+) = carbonyl sulfide + NH4(+) [RHEA:21464]
  Function: Involved in the degradation of thiocyanate.
Member: Thiocyanate hydrolase subunit gamma, gene scnC, UniProt O66188, EC 3.5.5.8
  thiocyanate + H2O + 2 H(+) = carbonyl sulfide + NH4(+) [RHEA:21464]
  Cofactors: Co(3+)
  Function: Involved in the degradation of thiocyanate.
